Pathway: glycolysis
Organism: Alternaria alternata (Alternaria rot fungus) (Torula alternata)

Class: Carbohydrate degradation

Sub-pathway: pyruvate from D-glyceraldehyde 3-phosphate
Step 4 of 5: Enolase, gene ENO, UniProt Q9HDT3, EC 4.2.1.11
  (2R)-2-phosphoglycerate = phosphoenolpyruvate + H2O [RHEA:10164]
  Cofactors: Mg(2+)
  Location: Cytoplasm
